Reaction: H(+) [side 1] + simvastatin hydroxy acid [side 2] + ADP [side 1] + phosphate [side 1] = simvastatin hydroxy acid [side 1] + ATP [side 1] + H2O [side 1]
Mass and charge balanced. Transport between compartments.
Compounds:
- H(+) (MNXM1; mnx:PROTON), H, charge 1, SMILES [H+]
- simvastatin hydroxy acid (MNXM21754; chebi:169041), C25H40O6, charge 0, SMILES CCC(C)(C)C(=O)O[C@H]1C[C@@H](C)C=C2C=C[C@H](C)[C@H](CC[C@@H](O)C[C@@H](O)CC(=O)O)[C@H]21
- ADP (MNXM40333; chebi:456216), C10H12N5O10P2, charge -3, SMILES NC1=NC=NC2=C1N=CN2[C@@H]1O[C@H](COP(=O)([O-])OP(=O)([O-])[O-])[C@@H](O)[C@H]1O
- phosphate (MNXM9; chebi:43474), HO4P, charge -2, SMILES [H]OP(=O)([O-])[O-]
- ATP (MNXM3; chebi:30616), C10H12N5O13P3, charge -4, SMILES NC1=NC=NC2=C1N=CN2[C@@H]1O[C@H](COP(=O)([O-])OP(=O)([O-])OP(=O)([O-])[O-])[C@@H](O)[C@H]1O
- H2O (WATER; mnx:WATER), H2O, charge 0, SMILES [H]O[H]

The same reaction in each source database:
- BiGG: ADP C10H12N5O10P2 [cytosol] + H+ [cytosol] + Phosphate [cytosol] + Simvastatin dihydroxy acid form [extracellular] = ATP C10H12N5O13P3 [cytosol] + H2O H2O [cytosol] + Simvastatin dihydroxy acid form [cytosol]
- VMH: Water [cytosol] + ATP [cytosol] + simvastatin dihydroxy acid form [cytosol] => h [cytosol] + ADP [cytosol] + hydrogenphosphate [cytosol] + simvastatin dihydroxy acid form [extracellular]

Names: Efflux of simvastatin dihydroxy acid form into bile

Source identifiers: BiGG SMVACIDATPteb, VMH SMVACIDATPteb
MetaNetX MNXR162724
